MNXR134616: Abietadienol,NADPH:oxygen oxidoreductase (18-hydroxylating)

Reaction: abieta-7,13-dien-18-al (MNXM490943) = abieta-7,13-dien-18-ol (MNXM731892)
Not balanced or not checked.
Compounds:
- abieta-7,13-dien-18-al (MNXM490943; chebi:29509), C20H30O, charge 0, SMILES CC(C)C1=CC2=CC[C@@H]3[C@](C)(CCC[C@@]3(C)C=O)[C@H]2CC1
- abieta-7,13-dien-18-ol (MNXM731892; chebi:29510), C20H32O, charge 0, SMILES CC(C)C1=CC2=CC[C@H]3[C@](C)(CO)CCC[C@]3(C)[C@H]2CC1
EC numbers: 1.14.13.109 (Transferred entry: 1.14.14.145)

The same reaction in each source database:
- ModelSEED rxn04227 (Abietadienol,NADPH:oxygen oxidoreductase (18-hydroxylating); CYP720B1; PtAO; R06354; abietadienol hydroxylase; abietadienol,NADPH:oxygen oxidoreductase (18-hydroxylating)): Abietol = 2 H+ + Abietal
